CDK5 (cyclin-dependent kinase 5)
Signalling relations curated in SPIKE. Organism: Homo sapiens.

- Member of: CDKs (family)
- Upstream: u-calpain activates (+) CDK5 by proteolytic processing [Tian 2009, PMID 19151707]
- Upstream: CDK5R1 activates (+) CDK5 by physical interaction [Nath 2000, PMID 10903889]
- Upstream: ABL1 activates (+) CDK5 by phosphorylation [Colicelli 2010, PMID 20841568] [Zukerberg 2000, PMID 10896159]
- Downstream: CDK5 activates (+) RALB by phosphorylation [Feldmann 2010, PMID 20484029]
- Downstream: CDK5 inhibits (-) PRKN by phosphorylation [Rubio de la Torre 2009, PMID 19050041]
- Downstream: CDK5 inhibits (-) PIK3C3 by phosphorylation. blocks binding to Beclin 1 [Furuya 2010, PMID 20513426]
- Downstream: CDK5 activates (+) PLD2 by phosphorylation [Lee 2008, PMID 18625302]
- Downstream: CDK5 inhibits (-) MAPT by phosphorylation [Balaraman 2006, PMID 16568235]
- Downstream: CDK5 activates (+) ATM by phosphorylation. Neurons [Tian 2009, PMID 19151707]
- Downstream: CDK5 activates (+) HTT by phosphorylation [Luo 2005, PMID 15911879]
- Downstream: CDK5 inhibits (-) PAK1 by phosphorylation [Banerjee 2002, PMID 12176334]
- Interacts with: STXBP1 (IP) [PMID 16189514]; GAK (IP) [PMID 16189514]; CCND2 (IP) [PMID 16189514]; MAPT [PMID 17078951]; CDK5R1 (IP) [PMID 16189514]; PLD2 [PMID 18625302]; SET (IP) [PMID 16189514]; CCNG1 (IP) [PMID 16189514]